Organism: Escherichia coli K-12 MG1655
Location: Periplasm (Probable)
General function: Involved in transporter activity
Specific function: Involved in a nickel transport system, probably represents the nickel binder

Metabolites
Adenosine triphosphate; ADP; Hydrogen ion; Nickel; Phosphate; Water

Gene Ontology
Function: transporter activity
Process: establishment of localization; transport

References
PMID 9278503, PMID 16738553, PMID 12960164, PMID 7934931, PMID 8041620

Protein: Nickel-binding periplasmic protein (nikA, b3476, UniProt P33590)